Organism: Homo sapiens
Source: PhosphoSitePlus kinase-substrate dataset
Notation: residue and position, then seven residues on each side, with modifiable residues in lower case

Substrates (1):
- TNK1 (tyrosine kinase non receptor 1): S502 RMKGIsRsLEsVLsL (in vivo)

Kinase: MARK4 (microtubule affinity regulating kinase 4)
